Organism: Bacillus subtilis 168
Source: BsubCyc 2.6

Reactions in order:
1. lytS (BSU28930) product [cell envelope (sensu Gram-positive Bacteria)] + lytT (BSU28920) product [cytosol] => lytS (BSU28930) product [cell envelope (sensu Gram-positive Bacteria)] + lytT (BSU28920) product [cytosol]
   no enzyme is linked to this step in the database
2. ATP [cytosol] + lytS (BSU28930) product [cell envelope (sensu Gram-positive Bacteria)] => ADP [cytosol] + lytS (BSU28930) product [cell envelope (sensu Gram-positive Bacteria)]
   no enzyme is linked to this step in the database

Genes (2): lytT, lytS

This is the pathway LytST two-component signal transduction system

Identifier: PWY8J2-12
Pathway class: Signal transduction pathways
